superpathway of adenosylcobalamin salvage from cobinamide II

Source: MetaCyc pathway diagram

Identifier: PWY-6269

Processes:
1. adenosylcobinamide + H2O => (R)-1-aminopropan-2-ol + adenosylcobyrate
   catalysed by: CbiS; CbiZ
2. ATP + (R)-1-amino-2-propanol O-2-phosphate + adenosylcobyrate => phosphate + adenosyl-cobinamide phosphate + H+ + ADP
   catalysed by: CobD (needs or is activated by Mg2+); CbiB; CbiB [plasma membrane]
3. adenosyl-cobinamide phosphate + GTP + H+ => diphosphate + adenosylcobinamide-GDP
   catalysed by: CobP; CobY; CobU
4. NaMN + 5,6-dimethylbenzimidazole => α-ribazole 5'-phosphate + H+ + nicotinate
   catalysed by: CobU; CobT; nicotinate D-ribonucleotide:phenol phospho-D-ribosyltransferase (ArsB, ArsA)
5. α-ribazole 5'-phosphate + adenosylcobinamide-GDP => H+ + GMP + adenosylcobalamin 5'-phosphate
   catalysed by: CobS [plasma membrane]; CobV
6. adenosylcobalamin 5'-phosphate + H2O => phosphate + adenosylcobalamin
   catalysed by: CobC; CbiS; CobZ
7. 2 [corrinoid adenosyltranferase]-cob(II)inamide + a [reduced flavoprotein] => 2 H+ + an [oxidized flavoprotein] + 2 [corrinoid adenosyltranferase]-cob(I)inamide
8. 2 [corrinoid adenosyltranferase]-cob(I)inamide + 2 ATP => 2 triphosphate + 2 adenosylcobinamide + 2 a [corrinoid adenosyltransferase]
9. a [corrinoid adenosyltransferase] + cob(II)inamide => [corrinoid adenosyltranferase]-cob(II)inamide
